A KEGG ortholog group

## Pathways
* Cell cycle - Caulobacter (map04112)

This ortholog is GcrA cell cycle regulator.
KEGG ortholog K13583
Symbol: gcrA

## References
* Curtis PD and Brun YV. Getting in the loop: regulation of development in Caulobacter crescentus. Microbiol Mol Biol Rev 74:13-41 (2010) PMID:20197497 [Caulobacter]
* Holtzendorff J et al. Oscillating global regulators control the genetic circuit driving a bacterial cell cycle. Science 304:983-7 (2004) doi:10.1126/science.1095191
